Tetracaine
Homo sapiens, Comparative Toxicogenomics Database, MeSH D013748

Tetracaine results in decreased phosphorylation of protein:
- CDK2, CDK4, CDK6 (PMID 34822839)

Tetracaine results in increased expression of mRNA:
- HNRNPA0, HNRNPC (PMID 34822839)
- TIMP2 (PMID 37806380)

Tetracaine results in decreased expression of mRNA:
- MMP2, MMP9 (PMID 37806380)
- HNRNPA1 (PMID 34822839)

Tetracaine results in decreased expression of protein:
- CCND1, CCNE1 (PMID 34822839)

Tetracaine results in decreased activity of protein:
- MMP2, MMP9 (PMID 37806380)

Interactions in context:
- HNRNPA1 protein inhibits the reaction [Tetracaine results in decreased expression of CCND1 protein] (PMID 34822839)
- HNRNPA1 protein inhibits the reaction [Tetracaine results in decreased expression of CCNE1 protein] (PMID 34822839)
- HNRNPA1 protein inhibits the reaction [Tetracaine results in decreased phosphorylation of CDK2 protein] (PMID 34822839)
- HNRNPA1 protein inhibits the reaction [Tetracaine results in decreased phosphorylation of CDK6 protein] (PMID 34822839)
- benzyloxycarbonylleucyl-leucyl-leucine aldehyde inhibits the reaction [Tetracaine results in decreased expression of HNRNPA1 mRNA] (PMID 34822839)
- HNRNPA1 protein results in decreased susceptibility to Tetracaine (PMID 34822839)
- Tetracaine results in decreased expression of and results in increased degradation of HNRNPA1 protein (PMID 34822839)
- HRH1 protein binds to Tetracaine (PMID 32061592)
- [HRH1 protein binds to Tetracaine] which results in increased import of Calcium (PMID 32061592)
- Tetracaine inhibits the reaction [decamethrin results in increased activity of SCN10A protein] (PMID 16325806)
- Tetracaine inhibits the reaction [SLC22A2 protein results in increased uptake of 4-(4-dimethylaminostyryl)-1-methylpyridinium] (PMID 21599003)

Effects on cell and tissue processes:
- HRH1 protein affects the reaction [Tetracaine results in increased calcium ion import], in Human Umbilical Vein Endothelial Cells (PMID 32061592)
- [HRH1 protein binds to Tetracaine] which results in increased calcium ion import, in HEK293 Cells, Intracellular Space (PMID 32061592)
- Tetracaine results in increased calcium ion import, in Human Umbilical Vein Endothelial Cells (PMID 32061592)
- Tetracaine results in decreased cell chemotaxis, in Breast, Cell Line, Tumor (PMID 37806380)
- Tetracaine results in decreased cell-substrate adhesion, in Breast, Cell Line, Tumor (PMID 37806380)
- HNRNPA1 protein inhibits the reaction [Tetracaine results in decreased cellular metabolic process], in Skin, Cell Line, Tumor (PMID 34822839)
- Tetracaine results in decreased cellular metabolic process, in Skin, Cell Line, Tumor (PMID 34822839)
- Tetracaine results in decreased cellular metabolic process, in Breast, Cell Line, Tumor (PMID 37806380)
- Tetracaine results in decreased cellular metabolic process, in MCF-7 Cells (PMID 37806380)
- HNRNPA1 protein inhibits the reaction [[Tetracaine affects mitotic cell cycle process] which results in increased G0 to G1 transition], in Skin, Cell Line, Tumor (PMID 34822839)
- [Tetracaine affects mitotic cell cycle process] which results in increased G0 to G1 transition, in Skin, Cell Line, Tumor (PMID 34822839)
- [Tetracaine affects mitotic cell cycle process] which results in decreased G2/M transition of mitotic cell cycle, in Skin, Cell Line, Tumor (PMID 34822839)
- HNRNPA1 protein inhibits the reaction [[Tetracaine affects mitotic cell cycle process] which results in decreased mitotic S phase], in Skin, Cell Line, Tumor (PMID 34822839)
- Tetracaine affects mitotic cell cycle process, in Skin, Cell Line, Tumor (PMID 34822839)
- [Tetracaine affects mitotic cell cycle process] which results in decreased mitotic S phase, in Skin, Cell Line, Tumor (PMID 34822839)
- Tetracaine results in decreased wound healing, spreading of cells, in Breast, Cell Line, Tumor (PMID 37806380)
